RHEA:50996: [ribulose-bisphosphate carboxylase]-lysine N-methyltransferase

Enzyme classification: EC 2.1.1.127, [ribulose-bisphosphate carboxylase]-lysine N-methyltransferase
Equation: L-lysyl-[ribulose-1,5-bisphosphate carboxylase] + 3 S-adenosyl-L-methionine = N(6),N(6),N(6)-trimethyl-L-lysyl-[ribulose-1,5-bisphosphate carboxylase] + 3 S-adenosyl-L-homocysteine + 3 H(+)
Left side:
- L-lysyl-[ribulose-1,5-bisphosphate carboxylase]: GENERIC:12858; reactive part L-lysine residue (CHEBI:29969)
- 3 x S-adenosyl-L-methionine [S-adenosyl-L-methionine zwitterion]: CHEBI:59789; formula C15H23N6O5S, charge 1; SMILES C[S+](CC[C@H]([NH3+])C(=O)[O-])C[C@H]1O[C@@H](n2cnc3c(N)ncnc32)[C@H](O)[C@@H]1O
Right side:
- N(6),N(6),N(6)-trimethyl-L-lysyl-[ribulose-1,5-bisphosphate carboxylase]: GENERIC:12859; reactive part N(6),N(6),N(6)-trimethyl-L-lysine residue (CHEBI:61961)
- 3 x S-adenosyl-L-homocysteine [S-adenosyl-L-homocysteine zwitterion]: CHEBI:57856; formula C14H20N6O5S, charge 0; SMILES Nc1ncnc2c1ncn2[C@@H]1O[C@H](CSCC[C@H]([NH3+])C(=O)[O-])[C@@H](O)[C@H]1O
- 3 x H(+) [hydron]: CHEBI:15378; formula H, charge 1; SMILES [H+]
Reaction SMILES (left to right): *N[C@@H](CCCC[NH3+])C(*)=O.C[S+](CC[C@H]([NH3+])C(=O)[O-])C[C@H]1O[C@@H](N2C=NC3=C2N=CN=C3N)[C@H](O)[C@@H]1O.C[S+](CC[C@H]([NH3+])C(=O)[O-])C[C@H]1O[C@@H](N2C=NC3=C2N=CN=C3N)[C@H](O)[C@@H]1O.C[S+](CC[C@H]([NH3+])C(=O)[O-])C[C@H]1O[C@@H](N2C=NC3=C2N=CN=C3N)[C@H](O)[C@@H]1O>>*N[C@@H](CCCC[N+](C)(C)C)C(*)=O.NC1=NC=NC2=C1N=CN2[C@@H]1O[C@H](CSCC[C@H]([NH3+])C(=O)[O-])[C@@H](O)[C@H]1O.NC1=NC=NC2=C1N=CN2[C@@H]1O[C@H](CSCC[C@H]([NH3+])C(=O)[O-])[C@@H](O)[C@H]1O.NC1=NC=NC2=C1N=CN2[C@@H]1O[C@H](CSCC[C@H]([NH3+])C(=O)[O-])[C@@H](O)[C@H]1O.[H+].[H+].[H+]
Status: approved, chemically balanced.
Gene Ontology function: GO:0030785 [ribulose-bisphosphate carboxylase]-lysine N-methyltransferase activity
Cross-references: MetaCyc 2.1.1.127-RXN; KEGG R05179
Specific form of: L-lysyl-[protein] + 3 S-adenosyl-L-methionine = N(6),N(6),N(6)-trimethyl-L-lysyl-[protein] + 3 S-adenosyl-L-homocysteine + 3 H(+) (RHEA:54192)

Enzymes curated in Swiss-Prot (2 proteins, 2 organisms):
- Nicotiana tabacum (Common tobacco): RBCMT, Ribulose-1,5 bisphosphate carboxylase/oxygenase large subunit N-methyltransferase, chloroplastic (P94026)
- Pisum sativum (Garden pea) (Lathyrus oleraceus): RBCMT, Ribulose-1,5 bisphosphate carboxylase/oxygenase large subunit N-methyltransferase, chloroplastic (Q43088)

Literature: PMID:17635932, PMID:8527940, PMID:22547063, PMID:17338551, PMID:8980518
